Protein: CCDC106 (coiled-coil domain containing 106)
Species: Homo sapiens
Database: PhosphoSitePlus regulatory sites
UniProt: Q9BWC9

Modified sites with a known effect (2):
- S130 phosphorylation: GGAGGEAsDPESAAS | domain CCDC106 | function: molecular association, regulation; intracellular localization | process: carcinogenesis, induced; cell motility, induced; cell growth, induced; apoptosis, inhibited; signaling pathway regulation | protein binding: p53 (induced) | PMID 30885251
- S147 phosphorylation: SGASEEGsASERRRQ | domain CCDC106 | function: molecular association, regulation; intracellular localization | process: carcinogenesis, induced; cell motility, induced; cell growth, induced; apoptosis, inhibited; signaling pathway regulation | protein binding: p53 (induced) | PMID 30885251
